Lipopolysaccharide biosynthesis in Leptospira interrogans serogroup Icterohaemorrhagiae serovar Lai (strain 56601)

Class: Bacterial outer membrane biogenesis

Member: 2-dehydro-3-deoxyphosphooctonate aldolase, gene kdsA (LA_2408), UniProt Q8F3J4, EC 2.5.1.55
  D-arabinose 5-phosphate + phosphoenolpyruvate + H2O = 3-deoxy-alpha-D-manno-2-octulosonate-8-phosphate + phosphate [RHEA:14053]
  Location: Cytoplasm
  Evidence for the pathway: by sequence model
Member: 3-deoxy-manno-octulosonate cytidylyltransferase, gene kdsB (LA_3573), UniProt Q8F0C3, EC 2.7.7.38
  3-deoxy-alpha-D-manno-oct-2-ulosonate + CTP = CMP-3-deoxy-beta-D-manno-octulosonate + diphosphate [RHEA:23448]
  Location: Cytoplasm
  Function: Activates KDO (a required 8-carbon sugar) for incorporation into bacterial lipopolysaccharide in Gram-negative bacteria.
  Evidence for the pathway: by sequence model
